Esomeprazole
Mus musculus, Comparative Toxicogenomics Database, MeSH D064098

Effects on cell and tissue processes:
- Esomeprazole results in decreased positive regulation of melanin biosynthetic process, in Melanocytes, Cell Line, Tumor (PMID 25337692)
